One subsystem of Published model iRS1597, a genome-scale metabolic model of Arabidopsis thaliana: 15 reactions and 55 genes.
The model file names no subsystems; reactions are grouped by the subsystem or pathway that their identifiers have in BiGG, VMH, KEGG or MetaCyc, so a group may be only a fragment of its pathway.

1. GDP-mannose 4,6-hydro-lyase
   H2O + GDP-4-dehydro-6-deoxy-D-mannose → GDP-mannose  (cytoplasm)
   Genes: MUR1 [AT3G51160] or GMD1 [AT5G66280]

2. GDP:D-mannose-1-phosphate guanylyltransferase
   Orthophosphate + GDP-mannose ⇌ GDP + H+ + D-Mannose 1-phosphate  (cytoplasm)
   Genes: CYT1 [AT2G39770] or AT3G55590

3. D-Mannose 6-phosphate 1,6-phosphomutase
   D-Mannose 1-phosphate ⇌ D-Mannose 6-phosphate  (cytoplasm)
   Genes: PMM [AT2G45790]

4. ATP:D-mannose 6-phosphotransferase
   ADP + 2 H+ + D-Mannose 6-phosphate → ATP + D-Mannose  (cytoplasm)

5. D-mannose-6-phosphate aldose-ketose-isomerase
   beta-D-Fructose 6-phosphate ⇌ D-Mannose 6-phosphate  (cytoplasm)
   Genes: DIN9 [AT1G67070] and MEE31 [AT3G02570]

6. R00887
   GDP-mannose → GDP + Mannoglycan  (cytoplasm)
   Genes: CALS1 [AT1G05570] or AT1G11880 or AT1G14070 or FUT6 [AT1G14080] or EBS3 [AT1G16900] or EBS1 [AT1G71220] or FUT13 [AT1G71990] or AT1G78800 or FUT2 [AT2G03210] or CALS5 [AT2G13680] or FUT10 [AT2G15350] or FUT5 [AT2G15370] or LEW3 [AT2G40190] or AT2G44660 or GAUT9 [AT3G02350] or QUA1 [AT3G25140] or SQD2 [AT5G01220] or ALG10 [AT5G02410] or AT5G14850 or PNT1 [AT5G22130] or AT5G38460

7. diphosphate:beta-D-fructose-6-phosphate 1-phosphotransferase
   Orthophosphate + H+ + beta-D-Fructose 1,6-bisphosphate ⇌ Diphosphate + beta-D-Fructose 6-phosphate  (cytoplasm)
   Genes: ((AT1G12000 and MEE51 [AT4G04040]) and AT1G76550) or AT1G20950

8. ATP:D-fructose 6-phosphotransferase
   ADP + 2 H+ + beta-D-Fructose 6-phosphate → ATP + D-Fructose  (cytoplasm)
   Genes: AT1G06030 or AT1G66430 or (AT2G31390 and AT5G51830 and AT5G51830) or AT3G59480 or AT4G10260 or HXK3 [AT1G47840] or HXK2 [AT2G19860] or HXK1 [AT4G29130] or HKL3 [AT4G37840]

9. D-Glucitol:NAD+ 2-oxidoreductase
   NADH + H+ + D-Fructose ⇌ NAD+ + D-Sorbitol  (cytoplasm)

10. R02261_c
   2-Dehydro-3-deoxy-L-rhamnonate ⇌ Pyruvate + (S)-Lactaldehyde  (cytoplasm)
   Genes: HPL1 [AT4G15440]

11. D-Fructose 1-phosphate D-glyceraldehyde-3-phosphate-lyase
   Glycerone phosphate + D-Glyceraldehyde ⇌ D-Fructose 1-phosphate  (cytoplasm)
   Genes: PDE345 [AT2G01140] and FBA1 [AT2G21330] and FBA6 [AT2G36460] and FBA8 [AT3G52930] and FBA7 [AT4G26520] and FBA5 [AT4G26530] and FBA2 [AT4G38970] and FBA4 [AT5G03690]

12. D-Fructose-2,6-bisphosphate 2-phosphohydrolase
   H2O + beta-D-Fructose 2,6-bisphosphate → Orthophosphate + beta-D-Fructose 6-phosphate  (cytoplasm)
   Genes: F2KP [AT1G07110]

13. ATP:D-fructose-6-phosphate 2-phosphotransferase
   ADP + 2 H+ + beta-D-Fructose 2,6-bisphosphate → ATP + beta-D-Fructose 6-phosphate  (cytoplasm)
   Genes: F2KP [AT1G07110]

14. GDP-L-fucose:NADP+ 4-oxidoreductase (3,5-epimerizing)
   NADPH + H+ + GDP-4-dehydro-6-deoxy-D-mannose → NADP+ + GDP-L-fucose  (cytoplasm)
   Genes: GER2 [AT1G17890] or GER1 [AT1G73250]

15. bromoxynil,NADPH:oxygen oxidoreductase
   NADPH + Oxygen + 4 H+ + 3,5-Dibromo-4-hydroxybenzonitrile → H2O + NADP+ + Hydrogen cyanide + 2,6-Dibromohydroquinone  (cytoplasm)
   Genes: SQP2 [AT5G24140]

Subsystem: Fructose and mannose metabolism